Ortholog: nickel transport system ATP-binding protein
KEGG ortholog K25106
Symbol: nikW
EC: 7.2.2.11

[Functional classification]
  KEGG Orthology (KO) > Brite Hierarchies > Protein families: signaling and cellular processes > Transporters
  Enzymes > 7. Translocases > 7.2  Catalysing the translocation of inorganic cations > 7.2.2  Linked to the hydrolysis of a nucleoside triphosphate > 7.2.2.11  ABC-type Ni2+ transporter
  Transporters > ABC transporters, prokaryotic type > Peptide and nickel transporters > Nickel transporter

[Cross-references]
  COG: COG0444
  GO: 0015413
  TC: 3.A.1.5.28

[References]
  Howlett RM et al. Hydrogenase activity in the foodborne pathogen Campylobacter jejuni depends upon a novel ABC-type nickel transporter (NikZYXWV) and is SlyD-independent. Microbiology (Reading) 158:1645-1655 (2012) doi:10.1099/mic.0.054130-0
